Left side:
- S-methylmercury-L-cysteine [methylmercury L-cysteine zwitterion] (inside): CHEBI:190186; formula C4H9HgNO2S, charge 0; SMILES C[Hg]SC[C@H]([NH3+])C(=O)[O-]
- L-leucine [L-leucine zwitterion] (outside): CHEBI:57427; formula C6H13NO2, charge 0; SMILES CC(C)C[C@H]([NH3+])C(=O)[O-]
Right side:
- S-methylmercury-L-cysteine [methylmercury L-cysteine zwitterion] (outside): CHEBI:190186; formula C4H9HgNO2S, charge 0; SMILES C[Hg]SC[C@H]([NH3+])C(=O)[O-]
- L-leucine [L-leucine zwitterion] (inside): CHEBI:57427; formula C6H13NO2, charge 0; SMILES CC(C)C[C@H]([NH3+])C(=O)[O-]
Reaction SMILES (left to right): C[Hg]SC[C@H]([NH3+])C(=O)[O-].CC(C)C[C@H]([NH3+])C(=O)[O-]>>C[Hg]SC[C@H]([NH3+])C(=O)[O-].CC(C)C[C@H]([NH3+])C(=O)[O-]
Status: approved, transport across a membrane, chemically balanced.

Enzymes curated in Swiss-Prot (9 proteins, 5 organisms):
- Homo sapiens (Human): SLC7A5, Large neutral amino acids transporter small subunit 1 (Q01650; experimental; PMID:12117417); SLC7A8, Large neutral amino acids transporter small subunit 2 (Q9UHI5; experimental; PMID:12117417)
- Mus musculus (Mouse): Slc7a8, Large neutral amino acids transporter small subunit 2 (Q9QXW9; by similarity); Slc7a5, Large neutral amino acids transporter small subunit 1 (Q9Z127; by similarity)
- Oryctolagus cuniculus (Rabbit): SLC7A5, Large neutral amino acids transporter small subunit 1 (Q7YQK4; by similarity); SLC7A8, Large neutral amino acids transporter small subunit 2 (Q9N1Q4; by similarity)
- Pongo abelii (Sumatran orangutan) (Pongo pygmaeus abelii): SLC7A8, Large neutral amino acids transporter small subunit 2 (Q5RAE3; by similarity)
- Rattus norvegicus (Rat): Slc7a5, Large neutral amino acids transporter small subunit 1 (Q63016; by similarity); Slc7a8, Large neutral amino acids transporter small subunit 2 (Q9WVR6; by similarity)

Literature: PMID:12117417

These participants make up RHEA:71107: S-methylmercury-L-cysteine(in) + L-leucine(out) = S-methylmercury-L-cysteine(out) + L-leucine(in)
